Reaction: L-leucine [side 1] + L-histidine [side 2] = L-leucine [side 2] + L-histidine [side 1]
Mass and charge balanced. Transport between compartments.

The same reaction in each source database:
- BiGG: L-Histidine [cytosol] + L-Leucine [extracellular] = L-Leucine [cytosol] + L-Histidine [extracellular]
- VMH: L-histidine [extracellular] + L-leucine [cytosol] => L-histidine [cytosol] + L-leucine [extracellular]

Names: Amino Acid-Polyamine-Organocation (APC)
EC numbers: 2.A.3.8.15
Source identifiers: BiGG r2049, VMH r2049
MetaNetX MNXR105958
